Organism: Homo sapiens

Complexes listed under this subunit:
1. IL6 x2, [this subunit] x2 [PDB; PDB:5fuc]
2. [this subunit] x2 [PDB; PDB:8j6f, PDB:8iow, PDB:7dc8]

Subunit: IL6R